IMP biosynthesis via salvage pathway in Streptococcus agalactiae serotype III (strain NEM316)

Class: Purine metabolism

Sub-pathway: IMP from hypoxanthine
Step 1 of 1: Hypoxanthine-guanine phosphoribosyltransferase, gene hpt (gbs0014), UniProt Q8E7Y1, EC 2.4.2.8
  hypoxanthine + 5-phospho-alpha-D-ribose 1-diphosphate => IMP + diphosphate [RHEA:17973]
  guanine + 5-phospho-alpha-D-ribose 1-diphosphate => GMP + diphosphate [RHEA:25424]
  Cofactors: Mg(2+)
  Location: Cytoplasm
  Function: Purine salvage pathway enzyme that catalyzes the transfer of the ribosyl-5-phosphate group from 5-phospho-alpha-D-ribose 1-diphosphate (PRPP) to the N9 position of the 6-oxopurines hypoxanthine and guanine to form the corresponding ribonucleotides IMP (inosine 5'-monophosphate) and GMP (guanosine 5'-monophosphate), with the release of PPi.
  Evidence for the pathway: by similarity
